Pathway figure: Targeted Sequencing Revealed Distinct Mutational Profiles of Ocular and Extraocular Sebaceous Carcinomas
Paper: Targeted Sequencing Revealed Distinct Mutational Profiles of Ocular and Extraocular Sebaceous Carcinomas. Hee Young Na, et al. Cancers (Basel). 2021 Oct;13(19):4810. PMC8508046, F3
Automatic matches of the figure's words to Homo sapiens gene names (unchecked): KMT2A, SMARCC2, SMARCA4, SMARCB1, RPS27A, EP300, RB1, MSH6, TP53, FBXW7, NF1, ATM, SKP1, RNF43, PIK3CA, BRAF, PIK3R1, PIK3R3, PIK3R2, CREBBP, MSH2, MAML1, MDM2, MDM4

Caption: Analysis of PPI based on genes with recurrent mutation and associated genes. (A) Ocular sebaceous carcinoma (SeC-O). (B) Extraocular sebaceous carcinoma (SeC-EO). The TP3 pathway, SWItch/Sucrose Non-Fermentable (SWI/SNF) pathway, and MMR pathway were shared by both SeC-O and SeC-EO. The PI3K/AKT/mTOR pathway (PIK3CA) and Notch signaling pathway (NOTCH1) were unique to SeC-O and Sec-EO, respectively.
